Left side:
- L-alanine [L-alanine zwitterion] (outside): CHEBI:57972; formula C3H7NO2, charge 0; SMILES C[C@H]([NH3+])C(=O)[O-]
- Na(+) [sodium(1+)] (outside): CHEBI:29101; formula Na, charge 1; SMILES [Na+]
- H(+) [hydron] (inside): CHEBI:15378; formula H, charge 1; SMILES [H+]
Right side:
- L-alanine [L-alanine zwitterion] (inside): CHEBI:57972; formula C3H7NO2, charge 0; SMILES C[C@H]([NH3+])C(=O)[O-]
- Na(+) [sodium(1+)] (inside): CHEBI:29101; formula Na, charge 1; SMILES [Na+]
- H(+) [hydron] (outside): CHEBI:15378; formula H, charge 1; SMILES [H+]
Reaction SMILES (left to right): C[C@H]([NH3+])C(=O)[O-].[Na+].[H+]>>C[C@H]([NH3+])C(=O)[O-].[Na+].[H+]
Status: approved, transport across a membrane, chemically balanced.

Enzymes curated in Swiss-Prot (4 proteins, 4 organisms):
- Rattus norvegicus (Rat): Slc38a5, Sodium-coupled neutral amino acid transporter 5 (A2VCW5; physiological direction left-to-right and right-to-left; experimental; PMID:11698233, PMID:22821889, PMID:15218073)
- Bos taurus (Bovine): SLC38A5, Sodium-coupled neutral amino acid transporter 5 (Q5E9S9; physiological direction left-to-right and right-to-left; by similarity)
- Homo sapiens (Human): SLC38A5, Sodium-coupled neutral amino acid transporter 5 (Q8WUX1; physiological direction left-to-right and right-to-left; curator inference; PMID:11243884)
- Mus musculus (Mouse): Slc38a5, Sodium-coupled neutral amino acid transporter 5 (Q3U1J0; physiological direction left-to-right and right-to-left; by similarity)

Literature: PMID:11243884, PMID:22821889

These participants make up RHEA:71163: L-alanine(out) + Na(+)(out) + H(+)(in) = L-alanine(in) + Na(+)(in) + H(+)(out)
Cross-references: Reactome R-HSA-352174.3; Reactome R-HSA-352182.4
